Reaction: Malate <-> Malate (SABIO-RK)

Arabidopsis thaliana: enzyme, DIT2-1 (Q9FMF7). Source: Identifying and characterizing plastidic 2-oxoglutarate/malate and dicarboxylate transporters in Arabidopsis thaliana (PMID 12154133).
  - Malate => Malate; rate law Michaelis-Menten; recombinant; 25 °C; Km(Malate) 0.00041 M, concentration(Malate) 0.05 M
  - Malate => Malate; inhibited by 2-Oxoglutarate; rate law Competitive inhibition; recombinant; 25 °C; concentration(2-Oxoglutarate) 0.001 M, concentration(Malate) 0.05 M, Ki(2-Oxoglutarate) 0.002 M
  - Malate => Malate; inhibited by Glutamate; rate law Competitive inhibition; recombinant; 25 °C; Ki(Glutamate) 0.0018 M, concentration(Malate) 0.05 M, concentration(Glutamate) 0.001 M
  - Malate => Malate; inhibited by Oxaloacetate; rate law Competitive inhibition; recombinant; 25 °C; concentration(Malate) 0.05 M, Ki(Oxaloacetate) 0.00057 M, concentration(Oxaloacetate) 0.001 M
Arabidopsis thaliana: enzyme, DIT1 (Q9LXV3). Source: Identifying and characterizing plastidic 2-oxoglutarate/malate and dicarboxylate transporters in Arabidopsis thaliana (PMID 12154133).
  - Malate => Malate; rate law Michaelis-Menten; recombinant; 25 °C; concentration(Malate) 0.05 M, Km(Malate) 0.0007 M
  - Malate => Malate; inhibited by 2-Oxoglutarate; rate law Competitive inhibition; recombinant; 25 °C; concentration(Malate) 0.05 M, concentration(2-Oxoglutarate) 0.001 M, Ki(2-Oxoglutarate) 0.00023 M
  - Malate => Malate; inhibited by Glutamate; rate law Competitive inhibition; recombinant; 25 °C; Ki(Glutamate) 0.003 M, concentration(Glutamate) 0.001 M, concentration(Malate) 0.05 M
  - Malate => Malate; inhibited by Oxaloacetate; rate law Competitive inhibition; recombinant; 25 °C; concentration(Malate) 0.05 M, concentration(Oxaloacetate) 0.001 M, Ki(Oxaloacetate) 7e-05 M